nucleobase ascorbate transport I

Organisms with evidence: Zea mays
Source: PlantCyc 17.0

Steps:
1. urate + H+ => urate + H+ (TRANS-RXN-207; transport across a membrane, sides not stored in this copy)
   enzyme: urate permease [Zea mays], encoded by LPE1. Note: A cDNA clone was isolated from Zea mays and the cDNA encoded a purine permease that was functionally characterized in a filamentous fungus Aspergillus nidulans. When Lpe1 was expressed in a purine transport-deficient A. nidulans strain, the capacity for urate and xanthine transport was acquired [PMID 11283348].
2. urate + NADH + H+ <=> xanthine + NAD+ + H2O (EC 1.17.1.4; RXN0-901)
   enzyme: xanthine dehydrogenase [Glycine max], gene not recorded; evidence: PMID 6960807
   enzyme: xanthine dehydrogenase [Arabidopsis thaliana], encoded by AT4G34890; inhibited by allopurinol, potassium cyanide, p-hydroxymercuribenzoate. Note: Arabidopsis has two xanthine dehydrogenase genes, AtXDH1 and AtXDH2 that are tandemly duplicated and highly homologous. Both genes are ubiquitously expressed, with AtXDH1 showing altered transcript level in response to aging, senescence, salt and cold stress, and ABA treatment. Both proteins contain a N-terminal domain for binding of two iron-sulfur clusters of the [2Fe-2S] type, followed by a FAD/NAD binding domain, and a C-terminal Moco binding domain. Heterologous expression and characterization of AtXDH1 indicated it is a strict dehydrogenase, not an oxidase. NAD+ but not molecular oxygen acted as the electron acceptor. The enzyme efficiently catalyzes the oxidation of both hypoxanthine and xanthine.
   enzyme: xanthine dehydrogenase [Arabidopsis thaliana], encoded by AT4G34890. Note: Arabidopsis has two xanthine dehydrogenase genes, AtXDH1 (At4G34890) and AtXDH2 (At4G34900) that are tandemly duplicated and highly homologous. Both genes are ubiquitously expressed, with AtXDH1 showing altered transcript level in response to aging, senescence, salt and cold stress, and ABA treatment. Both proteins contain a N-terminal domain for binding of two iron-sulfur clusters of the [2Fe-2S] type, followed by a FAD/NAD binding domain, and a C-terminal Moco binding domain. Heterologous expression and characterization of AtXDH1 indicated it is a strict dehydrogenase, not an oxidase. NAD+ but not molecular oxygen acted as the electron acceptor. The enzyme efficiently catalyzes the oxidation of both hypoxanthine and xanthine.
3. xanthine + H+ => xanthine + H+ (TRANS-RXN-206; transport across a membrane, sides not stored in this copy)
   enzyme: xanthine permease [Zea mays], encoded by LPE1. Note: A cDNA clone was isolated from Zea mays and the cDNA encoded a purine permease that was functionally characterized in a filamentous fungus Aspergillus nidulans. When Lpe1 was expressed in a purine transport-deficient A. nidulans strain, the capacity for urate and xanthine transport was acquired [PMID 11283348].

Genes (2): LPE1, AT4G34890

Identifier: PWY-6237
Pathway class: Transport
References: PMID 11283348, 8721750

Summary:
Nucleobase derivatives play important roles in cell energization, senescence, and defense reactions. Nucelobase metabolism is compartmentalized extensively and that suggests that several nucleobase transporters with distinct specificities function in different membranes. The Atpup1 gene was identified from Arabidopsis thaliana. Atpup1 was shown to be a a purine transporter by complementation tests in yeast mutants. Nucleobase transporters have been reported in microbes and fungi and belong to NAT family (nucleobase ascorbate transporters. In Zea mays 13 genes have been identified. Leaf permease 1 is a NAT gene known to play a physiological role in chloroplast development and membrane integrity of Zea mays [PMID 8721750]. It transports uric acid–xanthine with high efficiency [PMID 11283348].
